Possible Drosophila melanogaster genes, matched automatically to the figure's text: Mer, wts, yki

Caption: As established, when Hippo signaling is intact (A), Yki is properly regulated and tissues maintain proper growth control. We propose that alcohol promotes activation of the pathway at or upstream of Hippo to target alcohol-relevant growth-promoting activities (B) to maintain proper growth control upon alcohol exposure. When Hippo signaling is impaired (C), Yki becomes overactive and promotes tissue overgrowth. We propose that when Hippo signaling is impaired in the presence of alcohol (D), Yki acts to promote overgrowth as established, and additional alcohol-relevant targets of the pathway act to promote further overgrowth.
Paper: Alcohol Interacts with Genetic Alteration of the Hippo Tumor Suppressor Pathway to Modulate Tissue Growth in Drosophila . Anoj Ilanges, et al. PLoS One. 2013;8(10):e78880. PMC3804493, F4
Pathway figure: Alcohol Interacts with Genetic Alteration of the Hippo Tumor Suppressor Pathway to Modulate Tissue Growth in Drosophila
